MNXR193708: reaction in the MetaNetX namespace

Reaction: PMF [side 1] + 3,4-diacetyl-alpha-L-Fuc-(1->2)-beta-D-Gal-(1->3)-alpha-D-GalNAc-(1->3)-alpha-D-GalNAc-PP-Und [side 2] = PMF [side 2] + 3,4-diacetyl-alpha-L-Fuc-(1->2)-beta-D-Gal-(1->3)-alpha-D-GalNAc-(1->3)-alpha-D-GalNAc-PP-Und [side 1]
Mass and charge balanced. Transport between compartments.
Compounds:
- PMF (MNXM01; mnx:PMF), H, charge 1, SMILES [H+]
- 3,4-diacetyl-alpha-L-Fuc-(1->2)-beta-D-Gal-(1->3)-alpha-D-GalNAc-(1->3)-alpha-D-GalNAc-PP-Und (MNXM1132764; metacycM:CPD-24143), C87H140N2O28P2, charge -2, SMILES CC(=O)N[C@H]1[C@@H](OP(=O)([O-])OP(=O)([O-])OC/C=C(/C)CC/C=C(/C)CC/C=C(/C)CC/C=C(/C)CC/C=C(/C)CC/C=C(/C)CC/C=C(/C)CC/C=C(/C)CC/C=C(/C)CC/C=C(/C)CCC=C(C)C)O[C@H](CO)[C@H](O)[C@@H]1O[C@H]1O[C@H](CO)[C@H](O)[C@H](O[C@@H]2O[C@H](CO)[C@H](O)[C@H](O)[C@H]2O[C@@H]2O[C@@H](C)[C@@H](OC(C)=O)[C@@H](OC(C)=O)[C@@H]2O)[C@H]1NC(C)=O
EC numbers: 7.5.99.a

The same reaction in each source database:
- MetaCyc RXN-22164: 3,4-diacetyl-alpha-L-Fuc-(1->2)-beta-D-Gal-(1->3)-alpha-D-GalNAc-(1->3)-alpha-D-GalNAc-PP-Und [inside] + H+ [outside] => 3,4-diacetyl-alpha-L-Fuc-(1->2)-beta-D-Gal-(1->3)-alpha-D-GalNAc-(1->3)-alpha-D-GalNAc-PP-Und [outside] + H+ [inside]
